T-box(Leu) regulon
Lactobacillus brevis ATCC 367, RegPrecise 3

Biological process: Amino acid metabolism
Effector: Leu-tRNA
Regulator family: RF00230
Regulog: T-box(Leu) - Lactobacillaceae
Regulator type: RNA regulatory element
Size: 2 genes in 2 operons
Method: comparative genomics reconstruction; positions are relative to the first gene's start codon

Regulated operons:
Operon leuS
  Element: GATCTAAACGTTGAC... at -271 (score 89.4)
  leuS (LVIS_1062): Leucyl-tRNA synthetase (EC 6.1.1.4)
Operon oppA
  Element: CTTAAAAGTGATGAC... at -347 (score 79.7)
  oppA (LVIS_0014): ABC-type oligopeptide transport system, periplasmic component
